Putative glycerol kinase 5 (gene GK5, UniProt Q6ZS86, HMDBP10628, locus 3q23); also called ATP:glycerol 3-phosphotransferase 5, GK 5, Glycerokinase 5

Organism: Homo sapiens
Type: enzyme
EC: 2.7.1.30
General function: Involved in phosphotransferase activity, alcohol group as acceptor
Domains: FGGY_C (PF02782), FGGY_N (PF00370)

Associated metabolites
Glycerol 3-phosphate; Glycerol; Adenosine triphosphate; ADP

Pathways
glycerol degradation via glycerol kinase pathway

Gene Ontology
Biological process: glycerol catabolic process
Function: glycerol kinase activity; catalytic activity; phosphotransferase activity, alcohol group as acceptor; kinase activity; transferase activity, transferring phosphorus-containing groups; transferase activity
Molecular function: glycerol kinase activity; ATP binding
Process: metabolic process; primary metabolic process; carbohydrate metabolic process; small molecule metabolic process; alcohol metabolic process; glycerol-3-phosphate metabolic process; glycerol metabolic process; alditol metabolic process; polyol metabolic process

References
PMID 14702039, PMID 15489334